MNXR183331: quercetin,NADPH:oxygen oxidoreductase

Reaction: myricetin (MNXM1936) + NADP(+) (MNXM5) + H2O (WATER) = H(+) (MNXM1) + quercetin (MNXM620) + O2 (MNXM735438) + NADPH (MNXM738702)
Mass and charge balanced.

The same reaction in each source database:
- ModelSEED rxn40107 (quercetin,NADPH:oxygen oxidoreductase): NADPH + O2 + H+ + Quercetin = H2O + NADP + Myricetin
